# Benalfocin
KEGG compound C10970
Also called: SK&F 86466

[Properties]
* Formula: C11H14ClN
* Exact mass: 195.0815
* Mol weight: 195.69

[Cross-references]
* CAS: 73943-10-9
* PubChem: 13153
* ChEBI: 8986
* NIKKAJI: J23.755H
